A KEGG ortholog group

Diseases:
* Retinitis pigmentosa (H00527)

Functional classification:
* KEGG Orthology (KO) > Brite Hierarchies > Protein families: signaling and cellular processes > Cilium and associated proteins
* Cilium and associated proteins > Primary cilia and associated proteins > Other primary cilia associated proteins

Name of this ortholog: progressive rod-cone degeneration protein
KEGG ortholog K19637
Symbol: PRCD

Genes in model organisms:
* Homo sapiens (human): PRCD
* Mus musculus (house mouse): Prcd
* Rattus norvegicus (rat): Prcd
* Danio rerio (zebrafish): prcd

References:
* Pach J et al. Identification of a novel mutation in the PRCD gene causing autosomal recessive retinitis pigmentosa in a Turkish family. Mol Vis 19:1350-5 (2013)
* Zangerl B et al. Identical mutation in a novel retinal gene causes progressive rod-cone degeneration in dogs and retinitis pigmentosa in humans. Genomics 88:551-63 (2006) doi:10.1016/j.ygeno.2006.07.007
